The potential mechanisms by which AICAR regulates cardiac metabolism and protects HL-1 cardiomyocytes from the HP/HI-induced lipotoxicity and insulin resistance
AICAR Protects against High Palmitate/High Insulin-Induced Intramyocellular Lipid Accumulation and Insulin Resistance in HL-1 Cardiac Cells by Inducing PPAR-Target Gene Expression. Ricardo Rodríguez-Calvo, et al. PPAR Res. 2015;2015:785783. PMC4663352, F6

Schematic representation of the potential mechanisms by which AICAR regulates cardiac metabolism and protects HL-1 cardiomyocytes from the HP/HI-induced lipotoxicity and insulin resistance. HP/HI stimulation induces insulin resistance by promoting the intramyocellular lipid build-up, which in turn inhibits the insulin signalling pathway and the AKT-mediated GLUT4 membrane translocation and glucose uptake. AICAR treatment takes part in the regulation of the cardiac metabolic adaptation at several levels. First, AICAR short-term stimulation promotes the inhibition of ACC, thereby reducing the levels of the allosteric inhibitor of CPT-1 malonyl-CoA and regulating the fatty acid mitochondrial β-oxidation. In addition, AICAR-induced AMPK activation promotes GLUT4 membrane translocation through non-insulin dependent mechanisms. Finally, AICAR stimulation induces the three PPARs mRNA levels and controls the expression of some key PPAR-target genes, such as Acadvl and Glut4, involved in both glucose and fatty acid cardiac metabolism. Therefore, through these different mechanisms, AICAR is able to regulate both the acute metabolic response and the long-term metabolic adaptation in cardiac cells.
